Pathway figure: Brain-immune interactions in perinatal hypoxic-ischemic brain injury
Paper: Brain-immune interactions in perinatal hypoxic-ischemic brain injury. Bo Li, et al. Prog Neurobiol. ;159:50-68. PMC5831511, F3
Possible Homo sapiens genes, matched automatically to the figure's text: SMAD2, TRAF6, IRAK1, IL10

Caption: Following rapid activation of TLRs, NF-κB induces miR-210 expression in microglia/macrophages; however, miR-210 serves as a negative feedback regulator for the M1 activation by targeting NF-κB. Similarly, TLR-driven NF-kB activation upregulates the expression of miR-146a, which in turn down-regulates NF-kB activity by targeting two NF-kB upstream signaling transducers, TRAF6 and IRAK1. CNS enriched miRNA, miR-124, is down-regulated upon the LPS stimulation in microglia/macrophages. MiR-124 promotes the quiescent state of microglia/macrophages by direct repression of C/EBP-α and its downstream PU.1, two myeloid cell differentiation-associated transcription factors. Furthermore, miR-124 also contributes to the M2 phenotype of microglia/macrophages by increasing the production of IL-10 and TGF-β. In contrast, miR-155 expression is induced by TLR stimulation. This miRNA targets two negative regulators of M1 activation, SHIP-1 and SOCS1, thereby enhancing the M1 inflammatory responses. In addition, miR-155 is able to inhibit the M2 phenotype by targeting SMAD2, a protein involved in the TGF-β pathway, and C/EBP-β, a transcription factor important for the expression of M2 markers. Thus, dysregulation of these miRNA pathways may skew microglia/macrophage activation to classic M1 phenotype that induces secondary neuronal death. Accordingly, decreasing the levels of miR-155 or increasing the levels of miR-146a or miR-124 might switch the activation to alternative M2 phenotype, thereby protecting the neurons against apoptosis and promoting the resolution of inflammation and tissue repair in the developing brain with HI injury.
